d-biotin d-sulfoxide (cpd15414) in ModelSEED biochemistry

formula C10H15N2O4S, charge -1, mass 259.0; SMILES O=C([O-])CCCC[C@H]1[C@H]2NC(=O)N[C@H]2CS1=O; InChIKey KCSKCIQYNAOBNQ-YBSFLMRUSA-M

Synonyms: 1H-thieno(3,4-d)imidazole-4-pentanoic acid, hexahydro-2-oxo-, 5-oxide, (3aS,4S,5S,6aR)-; 1H-thieno(3,4-d)imidazole-4-pentanoic acid, hexahydro-2-oxo-, 5-oxide, (3aS-(3aalpha,4beta,5alpha,6aalpha))-; 5-[(3aS,4S,6aR)-5-oxido-2-oxohexahydro-1H-thieno[3,4-d]imidazol-4-yl]pentanoate; Biotin sulfoxide; D-biotin sulfoxide; biotin sulfoxide; biotinate S-oxide; biotinate sulfoxide

KEGG C20386; MetaCyc CPD-722; ChEBI 62046; BiGG btnso

Formed in:
- d-biotin d-sulfoxide [inside] <=> d-biotin d-sulfoxide [outside] (rxn29215)
Consumed in:
- NADH + H+ + d-biotin d-sulfoxide => H2O + NAD + BIOT (rxn08178)
- NADPH + H+ + d-biotin d-sulfoxide => H2O + NADP + BIOT (rxn08179)
- d-biotin d-sulfoxide + Red-Thioredoxin <=> H2O + BIOT + Ox-Thioredoxin (rxn26376, EC 1.-.-.-)